# importin-4
KEGG ortholog K20221
Symbol: IPO4, RANBP4

Pathways:
Nucleocytoplasmic transport (map03013)

Functional classification:
KEGG Orthology (KO) > Brite Hierarchies > Protein families: genetic information processing > Ribosome biogenesis
Ribosome biogenesis > Eukaryotic type > Pre-40S particles > Export and cytoplasmic maturation factors
Ribosome biogenesis > Eukaryotic type > Pre-60S particles > Export and cytoplasmic maturation factors

Genes in model organisms:
Homo sapiens (human): IPO4
Mus musculus (house mouse): Ipo4
Drosophila melanogaster (fruit fly): Arts, Apl
Saccharomyces cerevisiae (budding yeast): KAP123
Arabidopsis thaliana (thale cress): AT4G27640
Rattus norvegicus (rat): Ipo4
Danio rerio (zebrafish): ipo4
Schizosaccharomyces pombe (fission yeast): kap123
Oryza sativa japonica (Japanese rice): 9269497

Cross-references:
COG: COG5215
GO: 0008139 0031267
TC: 1.I.1

References:
Jakel S et al. Importins fulfil a dual function as nuclear import receptors and cytoplasmic chaperones for exposed basic domains. EMBO J 21:377-86 (2002) PMID:11823430
